Relations of Homo sapiens OCLN in Comparative Toxicogenomics Database, through Pathway Commons
Gene-to-gene relations here were derived automatically, often by joining two papers through a shared chemical. They need not mean that one gene acts on the other.

OCLN has its expression controlled by CXCL12; ESR2 [PMID 19059307]; HIF1A; IRF3 [PMID 22906770]; MYLK [PMID 34464088]; NOG [PMID 27188386]; NOTCH1 [PMID 33159583]; PLAT; SNAI2; TGFB1 [PMID 30165855]; TNF; VDR [PMID 31472180].
OCLN has its state changed by ADRA1A [PMID 11054866, 20030735]; ADRA1B [PMID 11054866, 20030735]; ADRA1D [PMID 11054866, 20030735]; ADRA2A [PMID 11054866, 20030735]; ADRA2B [PMID 11054866, 20030735]; ADRA2C [PMID 11054866, 20030735]; AGT [PMID 11054866, 18331727]; AKT1 [PMID 11054866, 16094411]; ATP2B1 [PMID 11054866, 16452157]; ATP2B4 [PMID 11054866, 16452157]; BDKRB1 [PMID 11054866]; BDKRB2 [PMID 11054866, 15363968, 17571167, 18054572]; C5 [PMID 11054866, 19284563, 19346296]; CASR [PMID 11054866, 17041782, 19781536, 21562303]; CAV3 [PMID 11054866, 21294223]; CCL11 [PMID 10984371, 11054866]; CCL13 [PMID 10984371, 11054866]; CCL2 [PMID 10984371, 11054866, 16771778]; CCL5 [PMID 10984371, 11054866]; CCL7 [PMID 10984371, 11054866]; CCR10 [PMID 11054866, 12055238]; CCR4 [PMID 11054866, 12055238]; CCR8 [PMID 11054866, 12055238]; CCR9 [PMID 11054866, 12055238]; CD28 [PMID 11054866, 14607919].
OCLN has its state changed by CHRM1 [PMID 11054866, 12456425]; CHRNA7 [PMID 11054866, 21051662, 21715663]; CHRNB2 [PMID 11054866, 21715663]; CXCL10 [PMID 11054866, 25833952]; CXCL12 [PMID 10984371, 11054866, 11872090]; CXCL2 [PMID 11054866, 25833952]; CXCL5 [PMID 11054866, 25833952]; CXCL8 [PMID 10984371, 11054866, 11298490, 15748943]; CXCL9 [PMID 11054866, 12517959, 25833952]; CXCR1 [PMID 11054866, 11298490, 12055238]; CXCR2 [PMID 11054866, 11298490, 25833952]; CXCR3 [PMID 11054866, 12055238, 12517959, 25833952]; CXCR4 [PMID 11054866, 12055238]; CXCR5 [PMID 11054866, 12055238]; CYP2E1 [PMID 11054866, 19028543]; CYSLTR1 [PMID 8014876, 9934474, 10391245, 10462554, 10509933, 11054866 and 6 more]; CYSLTR2 [PMID 11054866, 11093801]; EDN1 [PMID 11054866, 19429182]; EGF [PMID 11054866, 11527950]; F2 [PMID 2125206, 11054866, 22244921]; F2RL1 [PMID 11054866, 16793902, 17571167]; F2RL3 [PMID 11054866, 16702038]; GPBAR1 [PMID 11054866, 23022524]; HCAR3 [PMID 11054866, 19237584]; HRH1 [PMID 2419744, 11054866, 11238657, 19443731, 32061592].
OCLN has its state changed by HRH4 [PMID 11054866, 11181941, 17507084]; IFNG [PMID 11054866, 23747339, 26609140]; IL1B [PMID 11054866, 23747339]; ITPR1 [PMID 11054866, 17241155]; KCNN4 [PMID 11054866, 14985237]; KDR [PMID 11054866]; KNG1 [PMID 10535458, 11054866, 15363968, 18054572]; OR1D2 [PMID 11054866, 21454470]; P2RX3 [PMID 11054866, 12694404]; P2RX7 [PMID 11054866]; P2RY1 [PMID 11054866, 12694404]; P2RY2 [PMID 11054866]; P2RY4 [PMID 11054866, 12694404]; PAFAH1B1 [PMID 11054866, 15001556]; PDGFB [PMID 11054866, 19576918]; PKD1 [PMID 11054866, 15001556]; PKD2 [PMID 11054866, 15001556]; PLA2G1B [PMID 11054866, 15528384]; PON2 [PMID 11054866, 16141008]; PRKCE [PMID 11054866, 16793902, 19114660, 21536752, 21545357, 21983960 and 3 more]; PRKD1 [PMID 11054866, 15471852]; PTGDR2 [PMID 11054866, 16256979]; PTGIR [PMID 11054866]; PTH [PMID 11054866, 16094769]; RYR1 [PMID 11054866, 16372898, 18719443, 19191329].
OCLN has its state changed by SCT [PMID 1220513, 11054866]; SPHK1 [PMID 11054866]; STIM1 [PMID 11054866, 18439569]; TGFA [PMID 9263032, 11054866, 11527950]; TGFB1 [PMID 11054866, 15703175]; TNF [PMID 11054866, 18704935, 23747339, 26609140]; TRPA1 [PMID 11054866, 17314320, 17684094, 19507004]; TRPC1 [PMID 11054866, 24953315]; TRPC6 [PMID 11054866, 11535132, 14551041, 21562303]; TRPM2 [PMID 11054866, 22036725]; TRPM7 [PMID 11054866, 19515901]; TRPV1 [PMID 11054866, 11606325, 16597917, 17332266, 17508023, 19602228]; TRPV2 [PMID 11054866]; TRPV4 [PMID 11054866, 18355916]; TRPV5 [PMID 11054866, 23747339]; TRPV6 [PMID 11054866, 17292493, 19996302, 21146870, 30170189]; VEGFA [PMID 11054866, 14551041, 30524369].
OCLN is affected by 1,10-phenanthroline [PMID 19013514]; 17beta-estradiol [PMID 30165855]; 17beta-estradiol 3-benzoate [PMID 19433574]; 2,2',4,4',5,5'-hexachlorobiphenyl [PMID 20299304]; 2,3',4,4',5-Pentachlorobiphenyl [PMID 20299304, 22906770]; 2,3,7,8-tetrachlorodibenzodioxine [PMID 23152189]; 2,3-bis(4-hydroxyphenyl)propionitrile [PMID 19433574]; 2-(2-amino-3-methoxyphenyl)chromen-4-one [PMID 24200059, 31971835, 32683294]; 2-palmitoylglycerol [PMID 37199045]; 3,3',4,4',5-pentachlorobiphenyl [PMID 20299304, 37598416]; 4-(N-nitrosomethylamino)-1-(3-pyridyl)butan-1-one [PMID 30236600]; 4-\{[(5,5,8,8-tetramethyl-5,6,7,8-tetrahydronaphthalen-2-yl)carbonyl]amino\}benzoic acid [PMID 16982755]; 5-azacytidine [PMID 18661270]; 6-chloro-2,3,4,9-tetrahydro-1H-carbazole-1-carboxamide [PMID 31472180]; Alpinetin [PMID 31676321]; Arsenic [PMID 24349408, 25304211]; Arsenic Trioxide [PMID 30032600, 30225639, 32683294, 36473683]; BAY11-7085 [PMID 31971835]; Ca ++ [PMID 11054866]; Copper [PMID 20971185]; Delta(9)-tetrahydrocannabinol [PMID 27641813]; Dictamnine [PMID 30266538]; FR900359 [PMID 37730182]; Glucose [PMID 21617913, 31655124, 34464088]; Glyphosate [PMID 30605748, 34906888].
OCLN is affected by JWH-133 [PMID 22442067]; LY294002 [PMID 19297429, 24200059]; Monobutylphthalate [PMID 18214902, 26922907]; N-acetyl-L-cysteine [PMID 29235125, 32683294, 32687961]; Nor-9-carboxy-delta9-THC [PMID 30521419]; Resveratrol [PMID 20816778, 32683294]; SB 203580 [PMID 23220562, 32683294]; Schizandrin A [PMID 35321622]; Selenium [PMID 16514648]; T-2 toxin [PMID 27153755, 31170431]; acetaldehyde [PMID 22563376]; acrylonitrile [PMID 30236600]; actinidine [PMID 25042511]; aflatoxin B1 [PMID 22100608, 27153755, 27153756, 30157460]; all-trans-retinoic acid [PMID 16982755, 17035595, 33167477]; benzo[a]pyrene [PMID 27901495, 30236600, 36754226]; beta-naphthoflavone [PMID 32151702]; bisphenol A [PMID 15082077, 20921394, 26922907, 30639874, 31394344, 31601247 and 4 more]; butyric acid [PMID 36473683]; cadmium dichloride [PMID 25851441]; caffeine [PMID 35688186]; calcitriol [PMID 26485663]; chloroquine [PMID 25752684]; chlorothalonil [PMID 34549778]; chlorpyrifos [PMID 36167171].
OCLN is affected by cisplatin [PMID 27392435]; clopidogrel [PMID 23220562]; cobalt dichloride [PMID 19324842, 21617913]; cortisol [PMID 25763180]; decabromodiphenyl ether [PMID 33675858]; deoxynivalenol [PMID 20362602, 24568843]; diclofenac [PMID 29027214]; diiodine [PMID 16514648]; dimethyl sulfoxide [PMID 18661270]; dioxygen [PMID 30266538, 31816286]; dorsomorphin [PMID 27188386]; ethanol [PMID 22563376, 25226407, 28412402, 31785310, 35639301]; fulvestrant [PMID 19433574, 31601247]; fumonisin B1 [PMID 27153755, 31557363]; gamma-linolenic acid [PMID 16514648]; genistein [PMID 20816778]; glycine [PMID 30605748]; hydrogen peroxide [PMID 18661270, 20445016]; hydroxychloroquine [PMID 25752684]; indometacin [PMID 23668856, 29027214, 33276066]; isoprene [PMID 30236600]; lead diacetate [PMID 24200059]; lipopolysaccharide [PMID 22906770, 32877744, 35774596]; lithocholic acid [PMID 31472180]; loliolide [PMID 36707041].
OCLN is affected by luteolin [PMID 33675858]; methotrexate [PMID 21678067, 29027214]; mycophenolic acid [PMID 35321622]; nickel atom [PMID 25583101]; ochratoxin A [PMID 27153755, 29098329, 30763683]; okadaic acid [PMID 30926360]; paraquat [PMID 30698896, 36615853]; patulin [PMID 19013514]; perfluorooctane-1-sulfonic acid [PMID 23761298, 27818224, 32700164, 36106993]; perfluorooctanoic acid [PMID 26879310]; phenobarbital [PMID 19159669, 23091169]; poly(vinylpyrrolidone) [PMID 19729060]; potassium dichromate [PMID 28192182, 37146930]; quercetin [PMID 19297429, 20445016, 23668856, 33276066]; quercitrin [PMID 25193878]; raloxifene hydrochloride [PMID 19059307]; rotenone [PMID 28724416]; rottlerin [PMID 19297429]; sodium arsenite [PMID 24349408, 28595984, 34032870, 37682722]; sunitinib [PMID 31533062]; tamibarotene [PMID 16982755]; tamoxifen [PMID 19059307]; telmisartan [PMID 34464088]; testosterone [PMID 33359661]; tioguanine [PMID 17015055].
OCLN is affected by trichostatin A [PMID 18661270, 24935251]; triclosan [PMID 30510588]; valproic acid [PMID 19101580, 23179753, 26272509, 27188386]; zafirlukast [PMID 31816286]; zinc sulfate [PMID 19013514].
OCLN is in a complex with TJP1.